MNXR197868: 11-cis-retinyl-palmitate hydrolase

Reaction: hexadecanoate (MNXM108) + 11-cis-retinol (MNXM1363772) + H(+) (MNXM1) = 11-cis-retinyl palmitate (MNXM1371270) + H2O (WATER)
Mass and charge balanced.
Compounds:
- hexadecanoate (MNXM108; chebi:7896), C16H31O2, charge -1, SMILES CCCCCCCCCCCCCCCC(=O)[O-]
- 11-cis-retinol (MNXM1363772; chebi:16302), C20H30O, charge 0, SMILES CC1=C(/C=C/C(C)=C/C=C\C(C)=C\CO)C(C)(C)CCC1
- H(+) (MNXM1; mnx:PROTON), H, charge 1, SMILES [H+]
- 11-cis-retinyl palmitate (MNXM1371270; metacycM:CPD-523), C36H60O2, charge 0, SMILES CCCCCCCCCCCCCCCC(=O)OC/C=C(C)\C=C/C=C(C)/C=C/C1=C(C)CCCC1(C)C
- H2O (WATER; mnx:WATER), H2O, charge 0, SMILES [H]O[H]
EC numbers: 3.1.1.63 (11-cis-retinyl-palmitate hydrolase)

The same reaction in each source database:
- MetaCyc 11-CIS-RETINYL-PALMITATE-HYDROLASE-RXN: H2O + 11-cis-retinyl palmitate => H+ + palmitate + 11-cis-retinol
